TCIRG1: pathway-derived functional interactions
Reactome functional interaction network. Organism: Homo sapiens.

TCIRG1 is acted on by [activation] CASTOR1, CASTOR2, FLCN, FNIP1, FNIP2, SAMTOR, SESN1, SESN2.
TCIRG1 is acted on by [expression control] JUN.
TCIRG1 is functionally linked, without direction, to [activation, inhibition] DEPDC5, ITFG2, KICS2, KPTN, MIOS, NPRL2, NPRL3, SEC13, SEH1L, SZT2, WDR24, WDR59.
TCIRG1 is functionally linked, without direction, to [same complex, shared input] ATP6AP1, MLST8, MTOR, RHEB, RPTOR, SLC38A9.
TCIRG1 is functionally linked, without direction, to [same complex] ATP6V0A1, ATP6V0A2, ATP6V0A4, ATP6V0B, ATP6V0C, ATP6V0D1, ATP6V0D2, ATP6V0E1, ATP6V0E2, ATP6V1A, ATP6V1B1, ATP6V1B2, ATP6V1C1, ATP6V1C2, ATP6V1D, ATP6V1E1, ATP6V1E2, ATP6V1F, ATP6V1G1, ATP6V1G2, ATP6V1G3, ATP6V1H, LAMTOR1, LAMTOR2, LAMTOR3, LAMTOR4, LAMTOR5, RRAGA, RRAGB, RRAGC, RRAGD.
TCIRG1 is inhibited by (-) [inhibition] SH3BP4.